leiurotoxin I
Rattus norvegicus, Comparative Toxicogenomics Database, MeSH C056574

Leiurotoxin I results in decreased activity of protein:
- Kcnn2 (PMID 10696100)
